Allantoin
Homo sapiens, Comparative Toxicogenomics Database, MeSH D000481

Allantoin results in increased secretion of protein:
- IL1B, IL6, TNF (PMID 32382552)

Allantoin results in increased expression of protein:
- NOS2, TGFB1, VEGFA (PMID 32382552)

Effects on cell and tissue processes:
- [bufalin affects amide metabolic process] which results in increased abundance of Allantoin, in A549 Cells (PMID 36924737)
- [sodium arsenite affects heterocycle metabolic process] which results in decreased abundance of Allantoin, in Hep G2 Cells (PMID 38734222)
